Pathway figure: Alzheimer’s disease: Pathophysiology and dental pulp stem cells therapeutic prospects
Paper: Alzheimer’s disease: Pathophysiology and dental pulp stem cells therapeutic prospects. Wei Xiong, et al. Front Cell Dev Biol. 2022;10:999024. PMC9520621, F1

Caption: Schematic diagram of classical proteolytic processing of amyloid precursor protein (APP) within the non-amyloidogenic and amyloidogenic pathways. The APP is initially cleaved by α and β-secretases, respectively. In the classic amyloidogenic processing pathway, APP is continuously cleaved by β-secretase and γ-secretase, resulting in insoluble Aβ deposition. In contrast, APP cleaved by α-secretases produces a truncated Aβ peptide, which does not aggregate and has no neurotoxicity.
